MNXR133052: aldehyde dehydrogenase (NAD(+))

Reaction: NADH + Fluorene-2-carboxylate = Fluorene-2-carboxaldehyde + NAD(+) + H2O
Not balanced or not checked.
Compounds:
- NADH (MNXM10; chebi:57945), C21H27N7O14P2, charge -2, SMILES NC(=O)C1=CN([C@@H]2O[C@H](COP(=O)([O-])OP(=O)([O-])OC[C@H]3O[C@@H](N4C=NC5=C4N=CN=C5N)[C@H](O)[C@@H]3O)[C@@H](O)[C@H]2O)C=CC1
- Fluorene-2-carboxylate (MNXM167741; sabiorkM:20959)
- Fluorene-2-carboxaldehyde (MNXM167740; sabiorkM:20958), C14H10O, charge 0, SMILES O=CC1=CC=C2C(=C1)CC1=CC=CC=C12
- NAD(+) (MNXM8; chebi:57540), C21H26N7O14P2, charge -1, SMILES NC(=O)C1=CC=C[N+]([C@@H]2O[C@H](COP(=O)([O-])OP(=O)([O-])OC[C@H]3O[C@@H](N4C=NC5=C4N=CN=C5N)[C@H](O)[C@@H]3O)[C@@H](O)[C@H]2O)=C1
- H2O (WATER; mnx:WATER), H2O, charge 0, SMILES [H]O[H]
EC numbers: 1.2.1.3 (aldehyde dehydrogenase (NAD(+)))

The same reaction in each source database:
- SABIO-RK 6914: NAD+ + H2O + Fluorene-2-carboxaldehyde = NADH + H+ + Fluorene-2-carboxylate
